Pathway figure: Core UPR pathway and its modulation on autophagy
Paper: Interplay between unfolded protein response and autophagy promotes tumor drug resistance. MING-MING YAN, et al. Oncol Lett. 2015 Oct;10(4):1959-1969. PMC4579870, F2
Candidate Homo sapiens genes, from OCR of the figure and alias matching: ATF4, EIF2A, ATG5, TSC2, RHEB, FOXO1, ULK1, ATG13, TRAF2, ATF6, DAPK1, ULK2

Caption: The core UPR pathway and its modulation on autophagy. (1) Signaling from PERK/eIF2α/ATF4/CHOP pathway to autophagy. (2) Signaling from IRE1/JNK1 and IRE1/XBP1s to autophagy. (3) Signaling from ATF6 to autophagy. (4) Signaling from GRP78 and p38 to autophagy induction. UPR, unfolded protein response; GRP78, glucose regulate protein 78; PERK, protein kinase RNA-like kinase; IRE1, inositol-requiring enzyme 1; ATF6, activated transcriptional factor 6; eIF2α, eukaryotic translation initial factor 2α; ATF4, activated transcriptional factor 4; Bcl-2, B-cell lymphoma-2; TRB3, tribbles-related protein3; JNK1, c-Jun N-terminal kinase 1; XBP1s, X-box-binding protein-1 spliced; DAPK1, Death associated protein kinase; TSC2, tuberous sclerosis complex 2; Akt, protein kinase B; FoxO1, Forkhead box O1. ASK1, apoptosis-signal regulating kinase 1; TRAF2, adaptor protein tumor necrosis factor receptor-associated factor-2.
